MNXR183725: reaction in the MetaNetX namespace

Reaction: 2,5-dichlorohydroquinone + 2 glutathione = chlorohydroquinone + chloride
Not balanced or not checked.
Compounds:
- 2,5-dichlorohydroquinone (MNXM2915; chebi:27545), C6H4Cl2O2, charge 0, SMILES OC1=CC(Cl)=C(O)C=C1Cl
- glutathione (MNXM490899; chebi:57925), C10H16N3O6S, charge -1, SMILES [NH3+][C@@H](CCC(=O)N[C@@H](CS)C(=O)NCC(=O)[O-])C(=O)[O-]
- chlorohydroquinone (MNXM4524; chebi:27675), C6H5ClO2, charge 0, SMILES OC1=CC=C(O)C(Cl)=C1
- chloride (MNXM735978; chebi:17996), Cl, charge -1, SMILES [Cl-]

The same reaction in each source database:
- ModelSEED rxn40885: 2 GSH + 2,5-DCHQ = H+ + Cl- + Chloroquinol
